Relations of Homo sapiens ST3GAL4 in Comparative Toxicogenomics Database, through Pathway Commons
This database curates links between chemicals and genes. Its gene-to-gene pairs are inferred by rule, often only because both genes are linked to the same chemical, so the cited papers may not show a direct effect.

ST3GAL4 has its expression controlled by INS [PMID 28628672]; TGFB1 [PMID 30165855].
ST3GAL4 is affected by 17beta-estradiol [PMID 30165855]; 3-isobutyl-1-methyl-7H-xanthine [PMID 28628672]; Aflatoxin B2 alpha [PMID 30157460]; aflatoxin B1 [PMID 27153756, 30157460]; all-trans-retinoic acid [PMID 20530235, 23830798]; arsenite(3-) [PMID 23974009]; benzo[a]pyrene [PMID 27901495, 30157460]; benzo[e]pyrene [PMID 30157460]; benzoates [PMID 29472718]; bisphenol A [PMID 28628672]; calcitriol [PMID 26485663]; cisplatin [PMID 27392435]; cyclosporin A [PMID 27989131]; dexamethasone [PMID 28628672]; diazinon [PMID 22964155]; doxorubicin [PMID 29803840]; indometacin [PMID 28628672]; lead(0) [PMID 28903495]; lithocholic acid [PMID 21224350]; methapyrilene [PMID 30157460]; nickel sulfate [PMID 22714537]; soyasaponin I [PMID 15661230]; sunitinib [PMID 31533062]; valproic acid [PMID 29154799].